A compound

Properties:
* Formula: C42H40N6O4
* Exact mass: 692.3111
* Mol weight: 692.80

Reactions:
* 2 N-Methyl-cyclo(L-Trp-L-Phe) <=> this compound (R12415, EC 1.-.-.-)

Pathways:
* Biosynthesis of various other secondary metabolites (map00997)
* Metabolic pathways (map01100)
* Biosynthesis of secondary metabolites (map01110)

Modules:
* Ditryptophenaline biosynthesis, tryptophan + phenylalanine => ditryptophenaline (M00891)

Classification:
* Secondary metabolites in pathway maps [br08011.html] > Biosynthetic pathways and modules of secondary metabolites

This compound is (-)-Ditryptophenaline.
KEGG compound C22144

Cross-references:
* CAS: 64947-43-9
* PubChem: 405226335
